MNXR196286: 8-oxo-dGDP phosphohydrolase

Reaction: 8-oxo-dGMP + H(+) + phosphate = 8-oxo-dGDP + H2O
Mass and charge balanced.
Compounds:
- 8-oxo-dGMP (MNXM1371290; chebi:63224), C10H12N5O8P, charge -2, SMILES NC1=NC2=C(NC(=O)N2[C@H]2C[C@H](O)[C@@H](COP(=O)([O-])[O-])O2)C(=O)N1
- H(+) (MNXM1; mnx:PROTON), H, charge 1, SMILES [H+]
- phosphate (MNXM9; chebi:43474), HO4P, charge -2, SMILES [H]OP(=O)([O-])[O-]
- 8-oxo-dGDP (MNXM1371835; chebi:63715), C10H12N5O11P2, charge -3, SMILES NC1=NC2=C(NC(=O)N2[C@H]2C[C@H](O)[C@@H](COP(=O)([O-])OP(=O)([O-])[O-])O2)C(=O)N1
- H2O (WATER; mnx:WATER), H2O, charge 0, SMILES [H]O[H]
EC numbers: 3.6.1.55 (8-oxo-dGTP diphosphatase); 3.6.1.58 (8-oxo-dGDP phosphatase)

The same reaction in each source database:
- KEGG R09877 (8-oxo-dGDP phosphohydrolase): 8-Oxo-dGDP + H2O <=> 8-Oxo-dGMP + Orthophosphate
- MetaCyc RXN-12816: 8-oxo-dGDP + H2O => 8-oxo-dGMP + phosphate + H+
- Rhea 32063: 8-oxo-dGDP + H2O = 8-oxo-dGMP + phosphate + H(+)
- SABIO-RK 13592: H2O + 8-oxo-dGDP = Phosphate + 8-oxo-dGMP
